NAT10: innate immunity interactions
Curated in InnateDB. Organism: Homo sapiens.

- EED physically associates with NAT10 (physical association). anti bait coimmunoprecipitation, epithelial cell, prostate gland, PMID 24457600
- GRK5 physically associates with NAT10 (physical association). pull down, epithelial cell, breast adenocarcinoma cell line, PMID 22952844
- RNF2 (RING1B) physically associates with NAT10 (physical association). anti bait coimmunoprecipitation, epithelial cell, prostate gland, PMID 24457600